HIV increases HCV-induced hepatocyte apoptosis
HIV increases HCV-induced hepatocyte apoptosis. Jae Young Jang, et al. J Hepatol. ;54(4):612-620. PMC3060969, Figure 1

Death receptor mediate death ligand-induced apoptosis through the formation of a death inducing signaling complex (DISC) containing the death receptor, adapter proteins such as Fas-associated death domain (FADD), and initiator caspases such as pro-caspase-8 or pro-caspase-10. Consequently, pro-caspase-8 or pro-caspase-10 is activated by autoproteolytic processing, which then cleaves and activates downstream effector caspases, such as caspase-3 (extrinsic pathway). Additionally, the Bcl-2-interacting protein Bid is also cleaved by caspase-8.Truncated-Bid causes the loss of mitochondrial membrane potential and caspase-9 cleavage, resulting in apoptosis. Thus, truncated-Bid is a mediator that transduces the proapoptotic signal from the extrinsic pathway to the intrinsic (mitochondrial) pathway.

Text mining of the figure suggests these Homo sapiens genes: CASP6, TNFRSF10D, BAX, CASP4, CASP7, TNFRSF1A, CASP9, TNFRSF1B, CASP5, CASP10, CASP8, CASP3, CASP1, FADD, FAS, BCL2, CASP2, CASP12, TNFRSF10A, TNFRSF10B, TNFRSF10C, CASP14
